Salcedo-Sora2016 - Microbial folate biosynthesis and utilisation (BioModels BIOMD0000000725)

Publication: PMID 26794619, doi:10.1039/C5MB00801H
Annotated as: NCIT:C38809, NCIT:C14329, PW:0001369, EFO:0005741

Salcedo-Sora2016 - Microbial folate biosynthesis and utilisation
This model is described in the article:
A mathematical model of microbial folate biosynthesis and utilisation: implications for antifolate development.
Enrique Salcedo-Sora J, Mc Auley MT.
Mol Biosyst. 2016 Jan 21.
Abstract:
The metabolic biochemistry of folate biosynthesis and utilisation has evolved into a complex network of reactions. Although this complexity represents challenges to the field of folate research it has also provided a renewed source for antimetabolite targets. A range of improved folate chemotherapy continues to be developed and applied particularly to cancer and chronic inflammatory diseases. However, new or better antifolates against infectious diseases remain much more elusive. In this paper we describe the assembly of a generic deterministic mathematical model of microbial folate metabolism. Our aim is to explore how a mathematical model could be used to explore the dynamics of this inherently complex set of biochemical reactions. Using the model it was found that: (1) a particular small set of folate intermediates are overrepresented, (2) inhibitory profiles can be quantified by the level of key folate products, (3) using the model to scan for the most effective combinatorial inhibitions of folate enzymes we identified specific targets which could complement current antifolates, and (4) the model substantiates the case for a substrate cycle in the folinic acid biosynthesis reaction. Our model is coded in the systems biology markup language and has been deposited in the BioModels Database (MODEL1511020000), this makes it accessible to the community as a whole.

Compartments: Single celled micro-organism (size 1)

Species
- DAHP: initial 0.979608; KEGG C04691
- PEP: initial 16.0103; fixed; KEGG C00074
- Pi: initial 2.72554; KEGG C00009
- DHQ: initial 0.999409; KEGG C00944
- EP: initial 107.502; fixed; KEGG C00279
- DHSK: initial 1.92788; KEGG C02637
- SK: initial 5.06777; KEGG C00493
- SKP: initial 2; KEGG C03175
- CVPSK: initial 0.917431; KEGG C01269
- CM: initial 1.0092; KEGG C00251
- Gln: initial 381.001; fixed; KEGG C00064
- Glu: initial 960; KEGG C00025
- ADC: initial 0.990705; KEGG C11355
- Pyr: initial 1.00001; KEGG C00022
- pABA: initial 1.00378; KEGG C00568
- DHNTP: initial 4; KEGG C04895
- GTP: initial 487.487; fixed; KEGG C00044
- AHMDHP: initial 2.01877; KEGG C01300
- HAD: initial 2.00231; KEGG C00266
- PTHP: initial 1.0023; KEGG C03684
- AHMDPP: initial 0.987308; KEGG C04807
- DHP: initial 0.99638; KEGG C00921
- DHF: initial 1.14274; KEGG C00415
- THF: initial 8; KEGG C00101
- THFGlu: initial 1; KEGG C03541
- Gly: initial 499.997; fixed; KEGG C00037
- Ser: initial 6.80358; fixed; KEGG C00065
- myTHFGlu: initial 1.04351; KEGG C00143
- MTHFGlu: initial 1.0001; KEGG C00440
- Hcy: initial 1.00018; fixed; KEGG C00155
- Met: initial 0.999817; KEGG C00073
- dTMP: initial 0.99747; KEGG C00364
- dUMP: initial 20.0025; fixed; KEGG C00365
- meTHFGlu: initial 0.908238; KEGG C00445
- fTHFGlu: initial 1.83347; KEGG C00234
- fmtRNA: initial 0.996876; KEGG C03294
- mtRNA: initial 1.00312; fixed; KEGG C02430
- COTwo: initial 0.988683
- ADP: initial 2.82812; KEGG C00008
- ATP: initial 963.019; fixed; KEGG C00002
- NADP: initial 2; KEGG C00006
- NADPH: initial 12.1985; fixed; KEGG C00005
- AMP: initial 0.983533; KEGG C00020
- DLp: initial 0.70175; KEGG C02972
- SAmDLp: initial 1.00002; KEGG C01242
- Lp: initial 1.29823; fixed; KEGG C02051
- NAD: initial 0.701766; KEGG C00003
- NADH: initial 8.34982; fixed; KEGG C00004
- Ammonia: initial 0.989537; KEGG C00014
- Formyl: initial 8; KEGG C00058
- ffTHFGlu: initial 1; KEGG C03479

Reactions
1. R1 - Synthesis of 3-Deoxy-7-phosphoheptulonate: PEP + EP => DAHP + Pi
   modifiers: PEP, EP
   rate = compartment * Rate_Law_for_R1_1(EP, PEP, kep, kpep, vmax)
   with kep = 285, kpep = 36, vmax = 578.76
   KEGG R01826
2. R2 - 2-Dehydro-3-deoxy-D-arabino-heptonate 7-phosphate phosphate-lyase (3-Dehydroquinate synthase): DAHP => DHQ + Pi
   modifier: DAHP
   rate = compartment * Henri_Michaelis_Menten__irreversible__1(DAHP, Km, V)
   with Km = 4.7, V = 7.462
   KEGG R03083
3. R3 - 3-Dehydroquinate hydro-lyase (3-Dehydroquinate dehydratase): DHQ => DHSK
   modifier: DHQ
   rate = compartment * Henri_Michaelis_Menten__irreversible__2(DHQ, Km, V)
   with Km = 58, V = 116.48
   KEGG R03084
4. R4 - Shikimate:NADP + 3-oxidoreductase (Shikimate 5-dehydrogenase): DHSK + NADPH => SK + NADP
   modifiers: DHSK, NADPH
   rate = compartment * Rate_Law_for_R4_1(DHSK, NADPH, kdhsk, knadph, vmax)
   with kdhsk = 30, knadph = 11, vmax = 17290
   KEGG R02413
5. R5 - ATP:Shikimate 3-phosphotransferase (Shikimate kinase): SK + ATP => SKP + ADP + Pi
   modifiers: SK, ATP
   rate = compartment * Rate_Law_for_R5_1(ATP, SK, katp, ksk, vmax)
   with katp = 151.5, ksk = 200, vmax = 18200
   KEGG R02412
6. R6 - Phosphoenolpyruvate:3-phosphoshikimate 5-O-(1-carboxyvinyl)-transferase: SKP + PEP => CVPSK + Pi
   modifiers: SKP, PEP
   rate = compartment * Rate_Law_for_R6_1(PEP, SKP, kpep, kskp, vmax)
   with kpep = 93, kskp = 80, vmax = 1547
   KEGG R03460
7. R7 - 5-O-(1-Carboxyvinyl)-3-phosphoshikimate phosphate-lyase (chorismate synthase): CVPSK => CM + Pi
   modifier: CVPSK
   rate = compartment * Henri_Michaelis_Menten__irreversible__3(CVPSK, Km, V)
   with Km = 12.7, V = 728
   KEGG R01714
8. R8 - Aminodeoxychorismate synthase: CM + Gln => ADC + Glu
   modifiers: CM, Gln
   rate = compartment * Rate_Law_for_R8_1(CM, Gln, kcm, kgln, vmax)
   with kcm = 13, kgln = 1100, vmax = 26
   KEGG R01716
9. R9 - Aminodeoxychorismate lyase: ADC => pABA + Pyr
   modifier: ADC
   rate = compartment * Henri_Michaelis_Menten__irreversible__4(ADC, Km, V)
   with Km = 1.1, V = 2.2
   KEGG R05553
10. R10 - GTP 7,8,9-dihydrolase (GTP cyclohydrolase I): GTP => DHNTP + Formyl
   modifiers: THF (lowers the rate), GTP
   rate = compartment * Rate_Law_for_R10_1(GTP, THF, kgtp, kiTHF, vmax)
   with kgtp = 17.6, kiTHF = 0.157, vmax = 1515.15
   KEGG R00424
11. R11 - Dihydroneopterin aldolase: DHNTP => AHMDHP + HAD + Pi
   modifier: DHNTP
   rate = compartment * Henri_Michaelis_Menten__irreversible__5(DHNTP, Km, V)
   with Km = 7.4, V = 792.064
   KEGG R03504
12. R27 - 6-Pyruvoyltetrahydropterin synthase: DHNTP => PTHP + Pi
   modifier: DHNTP
   rate = compartment * Henri_Michaelis_Menten__irreversible__5(DHNTP, Km, V)
   with Km = 10, V = 22.659
   KEGG R04286
13. R12 - 2-Amino-4-hydroxy-6-hydroxymethyldihydropteridine pyrophosphokinase: AHMDHP + ATP => AHMDPP + AMP
   modifiers: AHMDHP, ATP
   rate = compartment * Rate_Law_for_R12_1(AHMDHP, ATP, kahmdhp, katp, vmax)
   with kahmdhp = 3.6, katp = 15, vmax = 382.2
   KEGG R03503
14. R14 - 7,8-Dihydrofolate synthase: DHP + Glu + ATP => DHF + ADP + Pi
   modifiers: DHP, Glu, ATP
   rate = compartment * Rate_Law_for_R14_1(ATP, DHP, Glu, katp, kdhp, kglu, vmax)
   with katp = 100, kdhp = 1, kglu = 1380, vmax = 2.821
   KEGG R02237
15. R15 - Dihydrofolate reductase: DHF + NADPH => THF + NADP
   modifiers: DHF, NADPH
   rate = compartment * Rate_Law_for_R15_1(DHF, NADPH, kdhf, knadph, vmax)
   with kdhf = 3, knadph = 6.12, vmax = 3000
   KEGG R00939
16. R16 - Folylpoly-gamma-glutamate synthase: THF + Glu + ATP => THFGlu + ADP + Pi
   modifiers: DHF (lowers the rate), THF, Glu, ATP
   rate = compartment * Rate_Law_for_R16_1(ATP, DHF, Glu, THF, katp, kglu, kidhf, kthf, vmax)
   with katp = 128, kglu = 740, kidhf = 3.1, kthf = 26, vmax = 84.63
   KEGG R04241
17. R17 - Serine hydroxymethyltransferase: THFGlu + Ser <=> myTHFGlu + Gly
   modifiers: THF (lowers the rate), THFGlu, Ser
   rate = compartment * Rate_Law_for_R17_1(Ser, THF, THFGlu, kithf, kser, kthfglu, vmax)
   with kithf = 0.157, kser = 700, kthfglu = 40, vmax = 682.5
   KEGG R00945
18. R18b - Glycine decarboxylase (P protein): DLp + Gly <=> SAmDLp + COTwo
   modifiers: DLp, Gly
   rate = compartment * Rate_Law_for_R18b_1(DLp, Gly, kdlp, kgly, vmax)
   with kdlp = 290, kgly = 4505, vmax = 751.66
   KEGG R03425
19. R19 - 5,10-Methylenetetrahydrofolate reductase: myTHFGlu + NADPH => MTHFGlu + NADP
   modifiers: DHF (lowers the rate), myTHFGlu, NADPH
   rate = compartment * Rate_Law_for_R19_1(DHF, NADPH, kidhf, kmythfglu, knadph, myTHFGlu, vmax)
   with kidhf = 0.428, kmythfglu = 33, knadph = 19, vmax = 738.92
   KEGG R01224
20. R20 - Methionine synthase: MTHFGlu + Hcy => THFGlu + Met
   modifiers: MTHFGlu, Hcy
   rate = compartment * Rate_Law_for_R20_1(Hcy, MTHFGlu, khcy, kmthfglu, vmax)
   with khcy = 17, kmthfglu = 30, vmax = 379.925
   KEGG R00946
21. R21 - Thymidylate synthase: myTHFGlu + dUMP => dTMP + DHF
   modifiers: DHF, myTHFGlu, dUMP
   rate = compartment * Rate_Law_for_R21_1(DHF, dUMP, kdump, kidhf, kmythfglu, myTHFGlu, vmax)
   with kdump = 5.4, kidhf = 0.428, kmythfglu = 17, vmax = 49.14
   KEGG R02101
22. R22 - 5,10-Methylenetetrahydrofolate dehydrogenase: myTHFGlu + NADP <=> meTHFGlu + NADPH
   modifiers: DHF (lowers the rate), myTHFGlu, NADP
   rate = compartment * Rate_Law_for_R22_1(DHF, NADP, kidhf, kmythfglu, knadp, myTHFGlu, vmax)
   with kidhf = 0.428, kmythfglu = 25, knadp = 22, vmax = 1892.8
   KEGG R01220
23. R25 - Methionyl-tRNA formyltransferase: fTHFGlu + mtRNA <=> fmtRNA + THFGlu
   modifiers: fTHFGlu, mtRNA
   rate = compartment * Rate_Law_for_R25_1(fTHFGlu, kfthfglu, kmtrna, mtRNA, vmax)
   with kfthfglu = 12.15, kmtrna = 1.07, vmax = 116.48
   KEGG R03940
24. R26 - 10-Formyltetrahydrofolate dehydrogenase: fTHFGlu + NADP <=> THFGlu + COTwo + NADPH
   modifiers: fTHFGlu, NADP
   rate = compartment * Rate_Law_for_R26_1(NADP, fTHFGlu, kfthfglu, knadp, vmax)
   with kfthfglu = 7.85, knadp = 0.9, vmax = 59.332
   KEGG R00941
25. R18c - S-Aminomethyldihydrolipoylprotein:tetrahydrofolate aminomethyltransferase (T protein): THFGlu + SAmDLp <=> myTHFGlu + Lp + Ammonia
   modifiers: THFGlu, SAmDLp
   rate = compartment * Rate_Law_for_R18c_1(SAmDLp, THFGlu, ksamdlp, kthfglu, vmax)
   with ksamdlp = 290, kthfglu = 67.7, vmax = 196.56
   KEGG R04125
26. R18a - Dihydrolipoamide dehydrogenase: Lp + NADH <=> DLp + NAD
   modifiers: NADH, Lp
   rate = compartment * Rate_Law_for_R18a_1(Lp, NADH, klp, knadh, vmax)
   with klp = 1280, knadh = 58, vmax = 5432.7
   KEGG R03815
27. R13 - Dihydropteroate synthase: AHMDPP + pABA => DHP + Pi
   modifiers: AHMDPP, pABA
   rate = compartment * Rate_Law_for_R13_1(AHMDPP, kahmdpp, kpaba, pABA, vmax)
   with kahmdpp = 3.15, kpaba = 2.6, vmax = 105.014
   KEGG R03067
28. R24 - 10-Formyltetrahydrofolate synthetase: fTHFGlu + ADP + Pi <=> THFGlu + ATP + Formyl
   modifiers: fTHFGlu, ADP, Pi
   rate = compartment * Rate_Law_for_R24_1(ADP, Pi, fTHFGlu, katp, kformyl, kthfglu, vmax)
   with katp = 74.5, kformyl = 3190, kthfglu = 134, vmax = 15315.3
   KEGG R00943
29. R23 - 5,10-Methenyltetrahydrofolate cyclohydrolase: meTHFGlu <=> fTHFGlu
   modifiers: meTHFGlu, fTHFGlu
   rate = compartment * (k1 * meTHFGlu - k2 * fTHFGlu)
   with k1 = 0.08, k2 = 0.031
   KEGG R01655
30. R28 - S-Aminomethyldihydrolipoylprotein:tetrahydrofolate aminomethyltransferase (T protein): meTHFGlu => ffTHFGlu
   modifier: meTHFGlu
   rate = compartment * Henri_Michaelis_Menten__irreversible__6(Km, V, meTHFGlu)
   with Km = 67, V = 200
   KEGG R02300
31. R29 - 5-formyltetrahydrofolate cyclo-ligase: ATP + ffTHFGlu => ADP + Pi + meTHFGlu
   modifiers: ATP, ffTHFGlu
   rate = compartment * Rate_Law_for_R29_1(ATP, ffTHFGlu, katp, kffthfglu, vmax)
   with katp = 50, kffthfglu = 5, vmax = 500
   KEGG R02301

Functions
- Rate_Law_for_R1_1(EP, PEP, kep, kpep, vmax) = vmax * EP * PEP / (kpep * kep + kpep * EP + kep * PEP + EP * PEP)
- Henri_Michaelis_Menten__irreversible__1(DAHP, Km, V) = V * DAHP / (Km + DAHP)
- Henri_Michaelis_Menten__irreversible__2(DHQ, Km, V) = V * DHQ / (Km + DHQ)
- Rate_Law_for_R4_1(DHSK, NADPH, kdhsk, knadph, vmax) = vmax * DHSK * NADPH / (kdhsk * knadph + kdhsk * NADPH + knadph * DHSK + DHSK * NADPH)
- Rate_Law_for_R5_1(ATP, SK, katp, ksk, vmax) = vmax * SK * ATP / (ksk * katp + ksk * ATP + katp * SK + SK * ATP)
- Rate_Law_for_R6_1(PEP, SKP, kpep, kskp, vmax) = vmax * SKP * PEP / (kpep * kskp + kpep * PEP + kskp * SKP + PEP * SKP)
- Henri_Michaelis_Menten__irreversible__3(CVPSK, Km, V) = V * CVPSK / (Km + CVPSK)
- Rate_Law_for_R8_1(CM, Gln, kcm, kgln, vmax) = vmax * CM * Gln / (kcm * kgln + kcm * Gln + kgln * CM + CM * Gln)
- Henri_Michaelis_Menten__irreversible__4(ADC, Km, V) = V * ADC / (Km + ADC)
- Rate_Law_for_R10_1(GTP, THF, kgtp, kiTHF, vmax) = vmax * GTP / (kgtp * (1 + THF / kiTHF) + GTP)
- Henri_Michaelis_Menten__irreversible__5(DHNTP, Km, V) = V * DHNTP / (Km + DHNTP)
- Rate_Law_for_R12_1(AHMDHP, ATP, kahmdhp, katp, vmax) = vmax * ATP * AHMDHP / (kahmdhp * katp + katp * ATP + kahmdhp * AHMDHP + ATP * AHMDHP)
- Rate_Law_for_R14_1(ATP, DHP, Glu, katp, kdhp, kglu, vmax) = vmax * DHP * Glu * ATP / (kdhp * kglu * katp + kdhp * (Glu + ATP) + kglu * (DHP + ATP) + katp * (Glu + ATP) + DHP * Glu * ATP)
- Rate_Law_for_R15_1(DHF, NADPH, kdhf, knadph, vmax) = vmax * DHF * NADPH / (kdhf * knadph + kdhf * NADPH + knadph * DHF + DHF * NADPH)
- Rate_Law_for_R16_1(ATP, DHF, Glu, THF, katp, kglu, kidhf, kthf, vmax) = vmax * THF * Glu * ATP / (kthf * (1 + DHF / kidhf) * kglu * katp + kthf * (Glu + ATP) + kglu * (THF + ATP) + katp * (THF + Glu) + THF * Glu * ATP)
- Rate_Law_for_R17_1(Ser, THF, THFGlu, kithf, kser, kthfglu, vmax) = vmax * THFGlu * Ser / (kthfglu * (1 + THF / kithf) * kser + kthfglu * Ser + kser * THFGlu + THFGlu * Ser)
- Rate_Law_for_R18b_1(DLp, Gly, kdlp, kgly, vmax) = vmax * DLp * Gly / (kgly * kdlp + kgly * Gly + kdlp * DLp + DLp * Gly)
- Rate_Law_for_R19_1(DHF, NADPH, kidhf, kmythfglu, knadph, myTHFGlu, vmax) = vmax * myTHFGlu * NADPH / (kmythfglu * (1 + DHF / kidhf) * knadph + kmythfglu * NADPH + knadph * myTHFGlu + myTHFGlu * NADPH)
- Rate_Law_for_R20_1(Hcy, MTHFGlu, khcy, kmthfglu, vmax) = vmax * MTHFGlu * Hcy / (kmthfglu * khcy + kmthfglu * Hcy + khcy * MTHFGlu + MTHFGlu * Hcy)
- Rate_Law_for_R21_1(DHF, dUMP, kdump, kidhf, kmythfglu, myTHFGlu, vmax) = vmax * myTHFGlu * dUMP / (kmythfglu * (1 + DHF / kidhf) * kdump + kmythfglu * dUMP + kdump * myTHFGlu + myTHFGlu * dUMP)
- Rate_Law_for_R22_1(DHF, NADP, kidhf, kmythfglu, knadp, myTHFGlu, vmax) = vmax * myTHFGlu * NADP / (kmythfglu * (1 + DHF / kidhf) * knadp + kmythfglu * NADP + knadp * myTHFGlu + myTHFGlu * NADP)
- Rate_Law_for_R25_1(fTHFGlu, kfthfglu, kmtrna, mtRNA, vmax) = vmax * fTHFGlu * mtRNA / (kfthfglu * kmtrna + kfthfglu * mtRNA + kmtrna * fTHFGlu + fTHFGlu * mtRNA)
- Rate_Law_for_R26_1(NADP, fTHFGlu, kfthfglu, knadp, vmax) = vmax * fTHFGlu * NADP / (kfthfglu * knadp + kfthfglu * NADP + knadp * fTHFGlu + fTHFGlu * NADP)
- Rate_Law_for_R18c_1(SAmDLp, THFGlu, ksamdlp, kthfglu, vmax) = vmax * THFGlu * SAmDLp / (kthfglu * ksamdlp + kthfglu * SAmDLp + ksamdlp * THFGlu + THFGlu * SAmDLp)
- Rate_Law_for_R18a_1(Lp, NADH, klp, knadh, vmax) = vmax * NADH * Lp / (knadh * klp + knadh * Lp + klp * NADH + NADH * Lp)
- Rate_Law_for_R13_1(AHMDPP, kahmdpp, kpaba, pABA, vmax) = vmax * AHMDPP * pABA / (kahmdpp * kpaba + kpaba * AHMDPP + kahmdpp * pABA + AHMDPP * pABA)
- Rate_Law_for_R24_1(ADP, Pi, fTHFGlu, katp, kformyl, kthfglu, vmax) = vmax * fTHFGlu * ADP * Pi / (kthfglu * kformyl * katp + kthfglu * (ADP + Pi) + kformyl * (fTHFGlu + Pi) + katp * (ADP + fTHFGlu) + fTHFGlu * ADP * Pi)
- Henri_Michaelis_Menten__irreversible__6(Km, V, meTHFGlu) = V * meTHFGlu / (Km + meTHFGlu)
- Rate_Law_for_R29_1(ATP, ffTHFGlu, katp, kffthfglu, vmax) = vmax * ATP * ffTHFGlu / (katp * kffthfglu + katp * ffTHFGlu + kffthfglu * ATP + ATP * ffTHFGlu)